A lipid-related gene of Drosophila melanogaster (LIPID MAPS Proteome Database).

Similarity: Contains 1 cytochrome b5 heme-binding domain.
Similarity: Contains cytochrome b5 heme-binding domain.
GO function: heme binding (IEA); iron ion binding (IEA); oxidoreductase activity, acting on paired donors, with oxidation of a pair of donors resulting in the reduction of molecular oxygen to two molecules of water (IEA)
GO process: fatty acid biosynthetic process (IEA)
Domains: Cytochrome b5, heme-binding site; Cytochrome b5-like heme/steroid binding domain; Fatty acid desaturase, type 1; Fatty acid/sphingolipid desaturase

This is Cyt-b5-r, Cytochrome b5-related (Drosophila melanogaster).